A compound

[Properties]
Formula: C50H74O2
Exact mass: 706.5689
Mol weight: 707.12

[Reactions]
Dimethylallyl diphosphate + Isopentenyldehydrorhodopin + H2O <=> this compound + Diphosphate (R12286, EC 2.5.1.150)
this compound + Acceptor <=> Bisanhydrobacterioruberin + Reduced acceptor (R12709, EC 1.3.99.37)

[Pathways]
Carotenoid biosynthesis (map00906)
Metabolic pathways (map01100)
Biosynthesis of secondary metabolites (map01110)

[Modules]
Bacterioruberin biosynthesis, archaea, lycopene => bacterioruberin (M01041)

[Classification]
Lipids > PR  Prenol lipids > PR01 Isoprenoids > PR0108 Polyterpenes

The compound described above: Dihydrobisanhydrobacterioruberin
KEGG compound C22060

[Cross-references]
PubChem: 384585120
LIPIDMAPS: LMPR01080026
